Genistein (part 5 of 6)
Homo sapiens, Comparative Toxicogenomics Database, MeSH D019833

- Genistein inhibits the reaction [[sodium arsenite results in increased abundance of Arsenic] which results in increased expression of SNAI1 protein] (PMID 33396024)
- [Genistein co-treated with Lapatinib] inhibits the reaction [[sodium arsenite results in increased abundance of Arsenic] which results in increased expression of SNAI2 protein] (PMID 33396024)
- Genistein inhibits the reaction [[sodium arsenite results in increased abundance of Arsenic] which results in increased expression of SNAI2 mRNA] (PMID 33396024)
- Genistein inhibits the reaction [[sodium arsenite results in increased abundance of Arsenic] which results in increased expression of SNAI2 protein] (PMID 33396024)
- [daidzein co-treated with daidzin co-treated with genistin co-treated with Genistein co-treated with glycitin co-treated with glycitein] results in decreased expression of SNX30 mRNA (PMID 27424125)
- Fulvestrant inhibits the reaction [Genistein results in increased expression of SOCS3 mRNA] (PMID 16055089)
- dorsomorphin inhibits the reaction [Genistein results in increased expression of SOD2 mRNA] (PMID 20673057)
- dorsomorphin inhibits the reaction [Genistein results in increased expression of SOD2 protein] (PMID 20673057)
- Genistein inhibits the reaction [malondialdehyde-low density lipoprotein, human results in decreased expression of SOD2 mRNA] (PMID 28688900)
- Genistein inhibits the reaction [malondialdehyde-low density lipoprotein, human results in decreased expression of SOD2 protein] (PMID 28688900)
- Genistein inhibits the reaction [Oxygen deficiency results in increased expression of SOD2 protein] (PMID 23452621)
- Genistein inhibits the reaction [TNF protein results in increased activity of SOD2 protein] (PMID 9372618)
- Genistein inhibits the reaction [TNF protein results in increased expression of SOD2 mRNA] (PMID 9372618)
- Genistein promotes the reaction [SP1 protein binds to VDR promoter] (PMID 17088408)
- U 0126 inhibits the reaction [Genistein results in increased activity of SP1 protein] (PMID 17088408)
- [Dexamethasone co-treated with Genistein] results in decreased expression of SP5 mRNA (PMID 25136773)
- Genistein inhibits the reaction [T0901317 results in increased expression of SREBF1 protein] (PMID 29702089)
- [daidzein co-treated with daidzin co-treated with genistin co-treated with Genistein co-treated with glycitin co-treated with glycitein] affects the expression of SSC5D mRNA (PMID 27424125)
- Genistein inhibits the reaction [Hydrogen Peroxide affects the localization of STAT3 protein] (PMID 10364193)
- Genistein inhibits the reaction [[sodium arsenite results in increased abundance of Arsenic] which results in increased phosphorylation of STAT3 protein] (PMID 33396024)
- [Genistein co-treated with daidzein co-treated with glycitein] results in decreased expression of STC1 mRNA (PMID 16963248)
- [daidzein co-treated with daidzin co-treated with genistin co-treated with Genistein co-treated with glycitin co-treated with glycitein] results in decreased expression of STYXL1 mRNA (PMID 27424125)
- Genistein inhibits the reaction [SULT1A1 protein results in increased sulfation of 4-nitrophenol] (PMID 15531517)
- Genistein inhibits the reaction [SULT1A3 protein results in increased sulfation of Dopamine] (PMID 15531517)
- [daidzein co-treated with daidzin co-treated with genistin co-treated with Genistein co-treated with glycitin co-treated with glycitein] results in increased expression of SUMO1 mRNA (PMID 27424125)
- [Genistein co-treated with daidzein co-treated with glycitein] results in increased expression of TACR3 mRNA (PMID 16963248)
- Genistein inhibits the reaction [Oxygen deficiency results in increased expression of TBK1 mRNA] (PMID 23452621)
- [daidzein co-treated with daidzin co-treated with genistin co-treated with Genistein co-treated with glycitin co-treated with glycitein] results in increased expression of TC2N mRNA (PMID 27424125)
- Genistein inhibits the reaction [Tobacco Smoke Pollution results in increased methylation of TCF21 promoter] (PMID 25214829)
- Fulvestrant inhibits the reaction [Genistein results in increased expression of TFF1 mRNA] (PMID 22562034)
- Genistein promotes the reaction [Triiodothyronine results in increased activity of THRA protein] (PMID 29688519)
- Genistein promotes the reaction [Triiodothyronine results in increased activity of THRB protein] (PMID 29688519)
- Genistein inhibits the reaction [Oxygen deficiency results in increased expression of TICAM1 mRNA] (PMID 23452621)
- Genistein inhibits the reaction [Chromium results in increased expression of TIMP1 mRNA] (PMID 15878362)
- Genistein inhibits the reaction [Cobalt results in increased expression of TIMP1 mRNA] (PMID 15878362)
- Genistein inhibits the reaction [Phosphorylcholine analog results in increased expression of TIMP1 mRNA] (PMID 15878362)
- Genistein inhibits the reaction [Oxygen deficiency results in increased expression of TLR1 mRNA] (PMID 23452621)
- Genistein inhibits the reaction [Oxygen deficiency results in increased expression of TLR2 mRNA] (PMID 23452621)
- [Dexamethasone co-treated with Genistein] results in decreased expression of TMEM191B mRNA (PMID 25136773)
- Fulvestrant inhibits the reaction [Genistein inhibits the reaction [TNF protein results in increased expression of VCAM1 mRNA]] (PMID 12547825)
- Genistein inhibits the reaction [Lipopolysaccharides results in increased expression of TNF mRNA] (PMID 10653605)
- Genistein inhibits the reaction [Lipopolysaccharides results in increased expression of TNF protein] (PMID 10653605)
- Genistein inhibits the reaction [Oxygen deficiency results in increased expression of TNF protein] (PMID 23452621)
- Genistein inhibits the reaction [Tetrachlorodibenzodioxin results in increased expression of TNF mRNA] (PMID 17934341)
- Genistein inhibits the reaction [Tetrachlorodibenzodioxin results in increased secretion of TNF protein] (PMID 17934341)
- Genistein inhibits the reaction [TNF protein results in increased expression of VCAM1 mRNA] (PMID 12547825)
- Genistein promotes the reaction [lipopolysaccharide, E coli O55-B5 results in increased secretion of TNF protein] (PMID 36416909)
- [Genistein co-treated with daidzein co-treated with glycitein] results in decreased expression of TNFAIP6 mRNA (PMID 16963248)
- Genistein inhibits the reaction [Oxygen deficiency results in increased expression of TNFRSF10A mRNA] (PMID 23452621)
- Genistein inhibits the reaction [Oxygen deficiency results in increased expression of TNFRSF10B mRNA] (PMID 23452621)
- [Genistein co-treated with trichostatin A] results in increased expression of TNFRSF1A mRNA (PMID 22626855)
- [Genistein co-treated with trichostatin A] results in increased expression of TNFRSF1A protein (PMID 22626855)
- benzoylcarbonyl-aspartyl-glutamyl-valyl-aspartyl-fluoromethyl ketone results in decreased susceptibility to [Genistein co-treated with TNFSF10 protein] (PMID 19497411)
- benzyloxycarbonyl-isoleucyl-glutamyl-threonyl-aspartic acid fluoromethyl ketone analog results in decreased susceptibility to [Genistein co-treated with TNFSF10 protein] (PMID 19497411)
- benzyloxycarbonyl-leucyl-glutamyl-histidyl-aspartic acid fluoromethyl ketone results in decreased susceptibility to [Genistein co-treated with TNFSF10 protein] (PMID 19497411)
- benzyloxycarbonyl-valyl-alanyl-aspartic acid analog results in decreased susceptibility to [Genistein co-treated with TNFSF10 protein] (PMID 19497411)
- [Genistein co-treated with TNFSF10 protein] results in decreased expression of XIAP protein (PMID 19497411)
- Genistein inhibits the reaction [Oxygen deficiency results in increased expression of TNFSF10 mRNA] (PMID 23452621)
- Genistein inhibits the reaction [Oxygen deficiency results in increased expression of TNFSF14 mRNA] (PMID 23452621)
- anacardic acid inhibits the reaction [Genistein promotes the reaction [trichostatin A results in increased acetylation of TP53 protein]] (PMID 26768552)
- [Fluorouracil co-treated with Genistein] results in increased expression of TP53 mRNA (PMID 15896711)
- [Genistein co-treated with trichostatin A] results in increased expression of TP53 protein (PMID 22626855)
- Genistein promotes the reaction [Fluorouracil results in increased expression of TP53 protein] (PMID 15896711)
- Genistein promotes the reaction [trichostatin A results in increased expression of and results in increased acetylation of TP53 protein] (PMID 26768552)
- Genistein promotes the reaction [trichostatin A results in increased expression of TP53 mRNA] (PMID 26768552)
- Genistein results in increased expression of and results in increased phosphorylation of TP53 protein (PMID 15177039)
- TP53 protein results in increased susceptibility to Genistein (PMID 26768552)
- [daidzein co-treated with daidzin co-treated with genistin co-treated with Genistein co-treated with glycitin co-treated with glycitein] results in decreased expression of TP53I11 mRNA (PMID 27424125)
- Fulvestrant inhibits the reaction [Genistein inhibits the reaction [Dexamethasone results in increased expression of TSC22D3 mRNA]] (PMID 25136773)
- Genistein inhibits the reaction [Dexamethasone results in increased expression of TSC22D3 mRNA] (PMID 25136773)
- Genistein inhibits the reaction [Dexamethasone results in increased expression of TSC22D3 protein] (PMID 25136773)
- [Genistein co-treated with daidzein co-treated with glycitein] results in decreased expression of UCHL1 mRNA (PMID 16963248)
- UGT1A1 protein results in increased glucuronidation of Genistein (PMID 14557274, 15988124)
- UGT1A10 protein results in increased glucuronidation of Genistein (PMID 14557274)
- UGT1A3 protein results in increased glucuronidation of Genistein (PMID 15988124)
- UGT1A7 protein results in increased glucuronidation of Genistein (PMID 14557274)
- UGT1A8 protein results in increased glucuronidation of Genistein (PMID 14557274)
- UGT1A9 protein results in increased glucuronidation of Genistein (PMID 14557274, 15988124)
- Genistein inhibits the reaction [Tetrachlorodibenzodioxin results in increased phosphorylation of VAV1 protein] (PMID 20561557)
- [daidzein co-treated with daidzin co-treated with genistin co-treated with Genistein co-treated with glycitin co-treated with glycitein] results in increased expression of VCPIP1 mRNA (PMID 27424125)
- Fulvestrant inhibits the reaction [Genistein results in increased expression of VDR protein] (PMID 17088408)
- Genistein promotes the reaction [Calcitriol results in increased expression of VDR mRNA] (PMID 15955619)
- Genistein promotes the reaction [Calcitriol results in increased expression of VDR protein] (PMID 15955619)
- Tamoxifen inhibits the reaction [Genistein results in increased expression of VDR mRNA] (PMID 12710998)
- U 0126 inhibits the reaction [Genistein results in increased expression of VDR protein] (PMID 17088408)
- 2-(2-amino-3-methoxyphenyl)-4H-1-benzopyran-4-one inhibits the reaction [Genistein results in increased secretion of VEGFA protein] (PMID 18252963)
- 2-(4-morpholinyl)-8-phenyl-4H-1-benzopyran-4-one inhibits the reaction [Genistein results in increased secretion of VEGFA protein] (PMID 18252963)
- Fulvestrant inhibits the reaction [Genistein results in increased secretion of VEGFA protein] (PMID 18252963)
- [Genistein co-treated with Arsenic Trioxide] results in decreased expression of VEGFA protein (PMID 21078540)
- SB 203580 inhibits the reaction [Genistein results in increased secretion of VEGFA protein] (PMID 18252963)
- Wortmannin inhibits the reaction [Genistein results in increased secretion of VEGFA protein] (PMID 18252963)
- [Genistein co-treated with Lapatinib] inhibits the reaction [[sodium arsenite results in increased abundance of Arsenic] which results in increased expression of VIM protein] (PMID 33396024)
- Genistein inhibits the reaction [bisphenol A results in increased expression of VIM protein] (PMID 26407941)
- Genistein inhibits the reaction [Estradiol results in increased expression of VIM protein] (PMID 26407941)
- Genistein inhibits the reaction [[sodium arsenite results in increased abundance of Arsenic] which results in increased expression of VIM mRNA] (PMID 33396024)
- Genistein inhibits the reaction [[sodium arsenite results in increased abundance of Arsenic] which results in increased expression of VIM protein] (PMID 33396024)
- Genistein promotes the reaction [Arsenic Trioxide results in decreased expression of XIAP protein] (PMID 18546268)
- [Dexamethasone co-treated with Genistein] results in decreased expression of ZNF775 mRNA (PMID 25136773)

Effects on cell and tissue processes:
- Genistein inhibits the reaction [[bisphenol A affects actin cytoskeleton organization] which results in decreased filamentous actin], in Osteoblasts, Cell Line (PMID 32963737)
- Genistein promotes the reaction [zearalenol results in increased alkaline phosphatase activity], in Endometrium, Cell Line, Tumor (PMID 35986755)
- Genistein promotes the reaction [Zearalenone results in increased alkaline phosphatase activity], in Endometrium, Cell Line, Tumor (PMID 35986755)
- Genistein promotes the reaction [Zeranol results in increased alkaline phosphatase activity], in Endometrium, Cell Line, Tumor (PMID 35986755)
- Genistein results in increased alkaline phosphatase activity, in Endometrium, Cell Line, Tumor (PMID 35986755)
- [Genistein co-treated with Tetradecanoylphorbol Acetate co-treated with Capsaicin] results in increased apoptotic DNA fragmentation, in Breast, Cell Line, Tumor (PMID 19723084)
- [Genistein co-treated with Tetradecanoylphorbol Acetate] results in increased apoptotic DNA fragmentation, in Breast, Cell Line, Tumor (PMID 19723084)
- Genistein results in increased apoptotic DNA fragmentation, in Hep G2 Cells (PMID 12791511)
- Genistein results in increased apoptotic DNA fragmentation, in Liver, Epithelial Cells (PMID 12791511)
- ASRGL1 protein promotes the reaction [Genistein results in increased apoptotic process], in HL-60 Cells (PMID 33347704)
- [biochanin A co-treated with daidzein] promotes the reaction [Genistein results in increased apoptotic process], in Liver, Epithelial Cells (PMID 12791511)
- [biochanin A co-treated with Genistein] promotes the reaction [daidzein results in increased apoptotic process], in Liver, Epithelial Cells (PMID 12791511)
- [daidzein co-treated with biochanin A] promotes the reaction [Genistein results in increased apoptotic process], in Hep G2 Cells (PMID 12791511)
- [daidzein co-treated with Genistein] promotes the reaction [biochanin A results in increased apoptotic process], in Liver, Epithelial Cells (PMID 12791511)
- [daidzein co-treated with Genistein] promotes the reaction [biochanin A results in increased apoptotic process], in Hep G2 Cells (PMID 12791511)
- [Fluorouracil co-treated with Genistein] results in increased apoptotic process, in Breast, Cell Line, Tumor (PMID 15896711)
- [Fluorouracil co-treated with Genistein] results in increased apoptotic process, in HeLa Cells (PMID 15896711)
- Fluorouracil promotes the reaction [Genistein results in increased apoptotic process], in HT29 Cells (PMID 15896711)
- [Genistein co-treated with biochanin A] promotes the reaction [daidzein results in increased apoptotic process], in Hep G2 Cells (PMID 12791511)
- Genistein inhibits the reaction [HIV Envelope Protein gp120 results in increased apoptotic process], in Cells, Cultured, Th1 Cells (PMID 9247148)
- Genistein inhibits the reaction [Nocodazole results in increased apoptotic process], in Jurkat Cells (PMID 15907805)
- Genistein inhibits the reaction [Paclitaxel results in increased apoptotic process], in Jurkat Cells (PMID 15907805)
- Genistein inhibits the reaction [Tetrachlorodibenzodioxin results in increased apoptotic process], in T-Lymphocytes, Cell Line, Tumor (PMID 9677421)
- Genistein promotes the reaction [ASRGL1 protein results in increased apoptotic process], in HL-60 Cells (PMID 33347704)
- Genistein results in increased apoptotic process, in Liver, Epithelial Cells (PMID 12791511)
- Genistein results in increased apoptotic process, in Hep G2 Cells (PMID 12791511)
- Genistein results in increased apoptotic process, in HT29 Cells (PMID 15896711)
- Genistein results in increased apoptotic process, in HL-60 Cells (PMID 33347704)
- Genistein promotes the reaction [[kaempferol results in increased activity of ABCB1 protein] which results in increased ATP hydrolysis activity], in Mouth, Epidermis, Cell Line, Tumor (PMID 34217736)
- [Genistein results in increased activity of ABCB1 protein] which results in increased ATP hydrolysis activity, in Mouth, Epidermis, Cell Line, Tumor (PMID 34217736)
- Genistein inhibits the reaction [ginsenoside F1 results in decreased cell-cell signaling], in Human Umbilical Vein Endothelial Cells, Cell Line (PMID 11488454)
- Genistein inhibits the reaction [ginsenoside Rb3 results in decreased cell-cell signaling], in Human Umbilical Vein Endothelial Cells, Cell Line (PMID 11488454)
- Genistein inhibits the reaction [ginsenoside Rg1 results in decreased cell-cell signaling], in Human Umbilical Vein Endothelial Cells, Cell Line (PMID 11488454)
- Genistein inhibits the reaction [ginsenoside Rh1 results in decreased cell-cell signaling], in Human Umbilical Vein Endothelial Cells, Cell Line (PMID 11488454)
- Genistein inhibits the reaction [panaxatriol results in decreased cell-cell signaling], in Human Umbilical Vein Endothelial Cells, Cell Line (PMID 11488454)
- Caffeine inhibits the reaction [Genistein results in decreased cell cycle], in Liver, Epithelial Cells (PMID 12791511)
- Caffeine inhibits the reaction [Genistein results in decreased cell cycle], in Hep G2 Cells (PMID 12791511)
- Caffeine inhibits the reaction [Genistein results in decreased cell cycle], in Breast, Cell Line, Tumor (PMID 18444173)
- Caffeine promotes the reaction [Genistein results in decreased cell cycle], in Breast, Cell Line, Tumor (PMID 18444173)
- Genistein results in decreased cell cycle, in Liver, Epithelial Cells (PMID 12791511)
- Genistein results in decreased cell cycle, in Hep G2 Cells (PMID 12791511)
- Genistein results in decreased cell cycle, in Breast, Cell Line, Tumor (PMID 18444173)
- Genistein affects the reaction [Dinitrochlorobenzene results in increased cell death], in Caco-2 Cells (PMID 24685904)
- Genistein affects the reaction [Paraquat results in increased cell death], in Caco-2 Cells (PMID 24685904)
- Probenecid affects the reaction [Genistein affects the reaction [Dinitrochlorobenzene results in increased cell death]], in Caco-2 Cells (PMID 24685904)
- Probenecid affects the reaction [Genistein affects the reaction [Paraquat results in increased cell death]], in Caco-2 Cells (PMID 24685904)
- Genistein inhibits the reaction [bisphenol A results in increased cell migration], in Ovary, Cell Line, Tumor (PMID 26407941)
- Genistein inhibits the reaction [Estradiol results in increased cell migration], in Ovary, Cell Line, Tumor (PMID 26407941)
- Genistein inhibits the reaction [nonylphenol results in increased cell migration], in Ovary, Cell Line, Tumor (PMID 26407941)
- 1-(4-(6-bromobenzo(1,3)dioxol-5-yl)-3a,4,5,9b-tetrahydro-3H-cyclopenta(c)quinolin-8-yl)ethanone inhibits the reaction [Genistein results in increased cell population proliferation], in MCF-7 Cells (PMID 27026707)
- [biochanin A co-treated with daidzein] promotes the reaction [Genistein results in decreased cell population proliferation], in Liver, Epithelial Cells (PMID 12791511)
- [biochanin A co-treated with daidzein] promotes the reaction [Genistein results in decreased cell population proliferation], in Hep G2 Cells (PMID 12791511)
- [biochanin A co-treated with Genistein] promotes the reaction [daidzein results in decreased cell population proliferation], in Liver, Epithelial Cells (PMID 12791511)
- [biochanin A co-treated with Genistein] promotes the reaction [daidzein results in decreased cell population proliferation], in Hep G2 Cells (PMID 12791511)
- [daidzein co-treated with Genistein] promotes the reaction [biochanin A results in decreased cell population proliferation], in Liver, Epithelial Cells (PMID 12791511)
- [daidzein co-treated with Genistein] promotes the reaction [biochanin A results in decreased cell population proliferation], in Hep G2 Cells (PMID 12791511)
- Fluorouracil promotes the reaction [Genistein results in decreased cell population proliferation], in HT29 Cells (PMID 15896711)
- Fulvestrant affects the reaction [Genistein affects cell population proliferation], in Caco-2 Cells (PMID 32926937)
- Fulvestrant inhibits the reaction [Genistein results in increased cell population proliferation], in MCF-7 Cells (PMID 24213142)
- [Gallic Acid results in increased susceptibility to Genistein analog] which results in increased cell population proliferation, in Caco-2 Cells (PMID 32926937)
- [Gallic Acid results in increased susceptibility to Genistein] which results in increased cell population proliferation, in Caco-2 Cells (PMID 32926937)
- Genistein affects cell population proliferation, in MCF-7 Cells (PMID 10376965)
- Genistein affects cell population proliferation, in Caco-2 Cells (PMID 32926937)
- Genistein analog affects cell population proliferation, in Caco-2 Cells (PMID 32926937)
- [Genistein co-treated with biochanin A co-treated with daidzein] results in decreased cell population proliferation (PMID 12791511)
- [Genistein co-treated with Capsaicin] inhibits the reaction [Tetradecanoylphorbol Acetate results in decreased cell population proliferation], in Breast, Cell Line, Tumor (PMID 19723084)
- [Genistein co-treated with daidzein co-treated with 3,3'-diindolylmethane co-treated with Quercetin co-treated with naringenin] results in increased cell population proliferation, in Breast, Cell Line, Tumor (PMID 28855101)
- [Genistein co-treated with sulforaphane] results in decreased cell population proliferation, in MCF-7 Cells (PMID 30684530)
- Genistein inhibits the reaction [Estrogens results in increased cell population proliferation], in MCF-7 Cells (PMID 10376965)
- Genistein inhibits the reaction [Tetradecanoylphorbol Acetate results in decreased cell population proliferation], in Breast, Cell Line, Tumor (PMID 19723084)
- Genistein inhibits the reaction [TGFA protein results in increased cell population proliferation], in MCF-7 Cells (PMID 10376965)
- Genistein results in decreased cell population proliferation, in Liver, Epithelial Cells (PMID 12791511)
- Genistein results in decreased cell population proliferation, in Hep G2 Cells (PMID 12791511)
- Genistein results in decreased cell population proliferation, in Breast, Cell Line, Tumor (PMID 18444173, 21513275)
- Genistein results in decreased cell population proliferation, in HT29 Cells (PMID 15896711)
- Genistein results in decreased cell population proliferation, in MCF-7 Cells (PMID 21513275, 24299158)
- Genistein results in decreased cell population proliferation, in Ovary, Cell Line, Tumor (PMID 21513275, 9381980)
- Genistein results in decreased cell population proliferation, in Prostate, Cell Line, Tumor (PMID 21513275)
- Genistein results in decreased cell population proliferation, in Urinary Bladder, Cell Line, Tumor (PMID 18025287)
- Genistein results in increased cell population proliferation, in Endometrium, Cell Line, Tumor (PMID 19549922)
- Genistein results in increased cell population proliferation, in MCF-7 Cells (PMID 24062438, 24213142, 27026707)
- Genistein results in increased cell population proliferation, in Breast, Cell Line, Tumor (PMID 28855101)
- Quercetin promotes the reaction [Genistein results in decreased cell population proliferation], in Ovary, Cell Line, Tumor (PMID 9381980)
- ASRGL1 protein promotes the reaction [Genistein results in decreased cellular metabolic process], in HL-60 Cells (PMID 33347704)
- Genistein affects cellular metabolic process, in Endometrium, Cell Line, Tumor (PMID 35986755)
- Genistein affects the reaction [zearalenol affects cellular metabolic process], in Endometrium, Cell Line, Tumor (PMID 35986755)
- Genistein affects the reaction [Zearalenone affects cellular metabolic process], in Endometrium, Cell Line, Tumor (PMID 35986755)
- Genistein affects the reaction [Zeranol affects cellular metabolic process], in Endometrium, Cell Line, Tumor (PMID 35986755)
- Genistein results in decreased cellular metabolic process, in HL-60 Cells (PMID 33347704)
- [[sodium arsenite results in increased abundance of Arsenic] which co-treated with Genistein] results in decreased cellular metabolic process, in Urothelium, Epithelial Cells, Cell Line, Transformed (PMID 33396024)
- zearalenol affects the reaction [Genistein affects cellular metabolic process], in Endometrium, Cell Line, Tumor (PMID 35986755)
- Zearalenone affects the reaction [Genistein affects cellular metabolic process], in Endometrium, Cell Line, Tumor (PMID 35986755)
- Zeranol affects the reaction [Genistein affects cellular metabolic process], in Endometrium, Cell Line, Tumor (PMID 35986755)
- [Genistein co-treated with ASRGL1 protein] results in increased cellular response to DNA damage stimulus, in HL-60 Cells (PMID 33347704)
- Genistein results in decreased cellular response to epidermal growth factor stimulus, in Jurkat Cells (PMID 22387535)
- [bisphenol A co-treated with Genistein] results in increased cellular response to estrogen stimulus, in HeLa Cells (PMID 24284790)
- Genistein inhibits the reaction [Oxygen deficiency affects cellular response to hypoxia], in MCF-7 Cells (PMID 23452621)
- Genistein affects cellular response to ionizing radiation, in MCF-7 Cells (PMID 23452621)
- Genistein results in decreased cellular response to reactive oxygen species, in Human Umbilical Vein Endothelial Cells, Cell Line (PMID 22683914)
- [Genistein results in decreased cellular response to reactive oxygen species] which affects the localization of RELA protein, in Human Umbilical Vein Endothelial Cells, Cell Line (PMID 22683914)
- [Genistein results in decreased cellular response to reactive oxygen species] which results in decreased expression of ICAM1 mRNA, in Human Umbilical Vein Endothelial Cells, Cell Line (PMID 22683914)
- [Genistein results in decreased cellular response to reactive oxygen species] which results in decreased expression of MMP1 mRNA, in Human Umbilical Vein Endothelial Cells, Cell Line (PMID 22683914)
- [Genistein results in decreased cellular response to reactive oxygen species] which results in decreased expression of MMP2 mRNA, in Human Umbilical Vein Endothelial Cells, Cell Line (PMID 22683914)
